Lipopolysaccharide biosynthesis in Psychromonas ingrahamii (strain DSM 17664 / CCUG 51855 / 37)

Class: Bacterial outer membrane biogenesis

Member: 2-dehydro-3-deoxyphosphooctonate aldolase, gene kdsA (Ping_1611), UniProt A1SV93, EC 2.5.1.55
  D-arabinose 5-phosphate + phosphoenolpyruvate + H2O = 3-deoxy-alpha-D-manno-2-octulosonate-8-phosphate + phosphate [RHEA:14053]
  Location: Cytoplasm
  Evidence for the pathway: by sequence model
Member: 3-deoxy-manno-octulosonate cytidylyltransferase, gene kdsB (Ping_0903), UniProt A1STD0, EC 2.7.7.38
  3-deoxy-alpha-D-manno-oct-2-ulosonate + CTP = CMP-3-deoxy-beta-D-manno-octulosonate + diphosphate [RHEA:23448]
  Location: Cytoplasm
  Evidence for the pathway: by sequence model
